3-Methoxy-4,5-dihydroxyphenethylamine + S-Adenosyl-L-methionine <=> 3,4-Dimethoxy-5-hydroxyphenethylamine + S-Adenosyl-L-homocysteine
KEGG reaction R13736

Equation:
3-Methoxy-4,5-dihydroxyphenethylamine + S-Adenosyl-L-methionine <=> 3,4-Dimethoxy-5-hydroxyphenethylamine + S-Adenosyl-L-homocysteine
